L-histidine biosynthesis in Methanoculleus marisnigri (strain ATCC 35101 / DSM 1498 / JR1)

Class: Amino-acid biosynthesis

Sub-pathway: L-histidine from 5-phospho-alpha-D-ribose 1-diphosphate
Step 2 of 9: Phosphoribosyl-ATP pyrophosphatase, gene hisE (Memar_1779), UniProt A3CWF5, EC 3.6.1.31
  1-(5-phospho-beta-D-ribosyl)-ATP + H2O = 1-(5-phospho-beta-D-ribosyl)-5'-AMP + diphosphate + H(+) [RHEA:22828]
  Location: Cytoplasm
  Evidence for the pathway: by sequence model
Step 3 of 9: Phosphoribosyl-AMP cyclohydrolase, gene hisI (Memar_2006), UniProt A3CX32, EC 3.5.4.19
  1-(5-phospho-beta-D-ribosyl)-5'-AMP + H2O = 1-(5-phospho-beta-D-ribosyl)-5-[(5-phospho-beta-D-ribosylamino)methylideneamino]imidazole-4-carboxamide [RHEA:20049]
  Cofactors: Mg(2+), Zn(2+)
  Location: Cytoplasm
  Function: Catalyzes the hydrolysis of the adenine ring of phosphoribosyl-AMP.
  Evidence for the pathway: by sequence model
Step 4 of 9: 1-(5-phosphoribosyl)-5-[(5-phosphoribosylamino)methylideneamino] imidazole-4-carboxamide isomerase, gene hisA (Memar_0836), UniProt A3CTR9, EC 5.3.1.16
  1-(5-phospho-beta-D-ribosyl)-5-[(5-phospho-beta-D-ribosylamino)methylideneamino]imidazole-4-carboxamide = 5-[(5-phospho-1-deoxy-D-ribulos-1-ylimino)methylamino]-1-(5-phospho-beta-D-ribosyl)imidazole-4-carboxamide [RHEA:15469]
  Location: Cytoplasm
  Evidence for the pathway: by sequence model
Step 5 of 9: Imidazole glycerol phosphate synthase subunit HisF, gene hisF (Memar_0645), UniProt A3CT78, EC 4.3.2.10
  5-[(5-phospho-1-deoxy-D-ribulos-1-ylimino)methylamino]-1-(5-phospho-beta-D-ribosyl)imidazole-4-carboxamide + L-glutamine = D-erythro-1-(imidazol-4-yl)glycerol 3-phosphate + 5-amino-1-(5-phospho-beta-D-ribosyl)imidazole-4-carboxamide + L-glutamate + H(+) [RHEA:24793]
  Location: Cytoplasm
  Evidence for the pathway: by sequence model
Step 6 of 9: Imidazoleglycerol-phosphate dehydratase, gene hisB (Memar_0835), UniProt A3CTR8, EC 4.2.1.19
  D-erythro-1-(imidazol-4-yl)glycerol 3-phosphate = 3-(imidazol-4-yl)-2-oxopropyl phosphate + H2O [RHEA:11040]
  Location: Cytoplasm
  Evidence for the pathway: by sequence model
Step 7 of 9: Histidinol-phosphate aminotransferase, gene hisC (Memar_1902), UniProt A3CWS8, EC 2.6.1.9
  L-histidinol phosphate + 2-oxoglutarate = 3-(imidazol-4-yl)-2-oxopropyl phosphate + L-glutamate [RHEA:23744]
  Cofactors: pyridoxal 5'-phosphate
  Evidence for the pathway: by sequence model
